# ADRA2B
Type: protein
Organism: Homo sapiens
Identifier: P18089
Protein name: Alpha-2B adrenergic receptor

Targets:
ADRA2B up-regulates the activity of GNA12 by binding. PMID 31160049
ADRA2B up-regulates the activity of GNA15 by binding. PMID 37742189, PMID 35302493
ADRA2B up-regulates the activity of GNAI1 by binding. PMID 35302493, PMID 31160049
ADRA2B up-regulates the activity of GNAI2 by binding. PMID 35302493
ADRA2B up-regulates the activity of GNAI3 by binding. PMID 31160049
ADRA2B up-regulates the activity of GNAO1 by binding. PMID 37742189, PMID 31160049, PMID 35302493
ADRA2B up-regulates the activity of GNAZ by binding. PMID 35302493, PMID 31160049